ANAPC1+ANAPC10+ANAPC11+ANAPC2+ANAPC4+ANAPC5+ANAPC7+CDC16+CDC23+CDC26+CDC27
Organism: Homo sapiens
Identifier: complex of P30260_Q13042_Q8NHZ8_Q9H1A4_Q9NYG5_Q9UJX2_Q9UJX3_Q9UJX4_Q9UJX5_Q9UJX6_Q9UM13

Regulation collected from pathway and interaction resources:
1. Signalling regulators without a cited paper, each inhibits ANAPC1+ANAPC10+ANAPC11+ANAPC2+ANAPC4+ANAPC5+ANAPC7+CDC16+CDC23+CDC26+CDC27: BUB1B+BUB3+CDC20+MAD2L1 [KEGG-MEDICUS]

Intercellular roles and location: intracellular